5-(methoxycarbonylmethoxy)uridine biosynthesis (MetaCyc pathway; reactions matched in BKMS-react)

1. S-adenosyl-L-methionine + prephenate = 3-phenyl-2-oxopropanoate + S-adenosyl-S-carboxymethyl-L-homocysteine + H2O
   enzyme: no enzyme assigned
   note: natural substrates
   ids: MetaCyc RXN0-7066
2. S-adenosyl-L-methionine + 5-(carboxymethoxy)uridine34 in tRNA = S-adenosyl-L-homocysteine + 5-(methoxycarbonylmethoxy)uridine34 in tRNA
   enzyme:  (EC 2.1.1.M28)
   note: natural substrates, nucleotide
   ids: MetaCyc RXN0-7167
3. 5-hydroxyuridine34 in tRNA + S-adenosyl-S-carboxymethyl-L-homocysteine = 5-(carboxymethoxy)uridine34 in tRNA + S-adenosyl-L-homocysteine + H+
   enzyme: no enzyme assigned
   note: natural substrates, nucleotide
   ids: MetaCyc RXN0-7067
Gene names in square brackets are Swiss-Prot proteins with that EC number.